A lipid-related gene of Rattus norvegicus (LIPID MAPS Proteome Database).

GO function: estrogen receptor binding (IPI); transcription coactivator activity (IEA); transcription corepressor activity (IEA)
GO process: lipid storage (IEA); negative regulation of transcription from RNA polymerase II promoter (IEA); ovarian follicle rupture (IEA); positive regulation of transcription from RNA polymerase II promoter (IEA)
GO component: cell junction (IEA); histone deacetylase complex (IEA)
Domains: Nuclear receptor-interacting protein 1

The entry described above is Nrip1, nuclear receptor interacting protein 1 (Rattus norvegicus).